Saccharomyces cerevisiae S288C: enzymatic reactions outside pathways, EC 5.99

Source: YeastPathways

Reactions:
- a DNA segment <=> a DNA segment in reverse orientation (EC 5.99.1; RXN0-5100)
   enzyme: recombinase, encoded by DMC1 (YER179W), RAD51 (YER095W), RAD52 (YML032C)
